Cyclic nucleotide gated channels
Organism: Homo sapiens
Source: HGNC, mainclass

Members (10):
- CNGA1, CNGA2, CNGA3, CNGA4, CNGB1, CNGB3, HCN1, HCN2, HCN3, HCN4